A compound

## Properties
* Formula: C6H8Cl4O2
* Exact mass: 251.9278
* Mol weight: 253.93

## Reactions
* beta-2,3,4,5,6-Pentachlorocyclohexanol + H2O <=> this compound + Hydrochloric acid (R07670, EC 3.8.1.5)

## Pathways
* Chlorocyclohexane and chlorobenzene degradation (map00361)
* Microbial metabolism in diverse environments (map01120)

Name of this compound: beta-2,3,5,6-Tetrachloro-1,4-cyclohexanediol
KEGG compound C16182

## Cross-references
* PubChem: 47205491
* NIKKAJI: J2.410.474E
